Brain hemorrhage
Organism: Homo sapiens
Source: DisGeNet, disease

Members (5):
- F7, PLAT, PLAU, SLC23A1, UBIAD1